MNXR169467: reaction in the MetaNetX namespace

Reaction: reduced [NADPH--hemoprotein reductase] (MNXM1090405) + cholesterol (MNXM726122) + O2 (MNXM735438) = oxidized [NADPH--hemoprotein reductase] (MNXM1090406) + 25-hydroxycholesterol (MNXM740834) + H2O (WATER)
Not balanced or not checked.
Compounds:
- reduced [NADPH--hemoprotein reductase] (MNXM1090405; rheaG:11964)
- cholesterol (MNXM726122; chebi:16113), C27H46O, charge 0, SMILES CC(C)CCC[C@@H](C)[C@H]1CC[C@H]2[C@@H]3CC=C4C[C@@H](O)CC[C@]4(C)[C@H]3CC[C@]12C
- O2 (MNXM735438; chebi:15379), O2, charge 0, SMILES O=O
- oxidized [NADPH--hemoprotein reductase] (MNXM1090406; rheaG:11965)
- 25-hydroxycholesterol (MNXM740834; chebi:42977), C27H46O2, charge 0, SMILES C[C@H](CCCC(C)(C)O)[C@H]1CC[C@H]2[C@@H]3CC=C4C[C@@H](O)CC[C@]4(C)[C@H]3CC[C@]12C
- H2O (WATER; mnx:WATER), H2O, charge 0, SMILES [H]O[H]

The same reaction in each source database:
- Rhea 50256: cholesterol + reduced [NADPH--hemoprotein reductase] + O2 = 25-hydroxycholesterol + oxidized [NADPH--hemoprotein reductase] + H2O + H(+)
